Rhabdomyosarcoma (part 1 of 2)
Organism: Homo sapiens
SIGNOR pathway: SIGNOR-RMS

Rhabdomyosarcoma (RMS) is a relatively rare cancer but is the most common form of soft-tissue sarcomas in young adults children and children. RMS can originate as a consequence of myogenic precursors failing to differentiate into normal muscle and is characterised by two major subtypes, embryonal RMS (ERMS) and alveolar RMS (ARMS). ERMS is the most common form of the disease, comprises about 60% of cases, and has a more favourable outcome than ARMS. It's characterized by a wide range of genetic aberrations and the most frequent is the loss of heterozygosity at the 11p15 locus, a region that encodes insulin-like growth factor 2 (IGF2). ARMS is the most aggressive form of RMS with a poorer prognosis and more prone to metastasis. It's characterized by genetic translocations that result in chimeric protein that fuse the DNA binding domain of the paired box proteins 3 or 7 (PAX3 or PAX7) to the transactivation domain of a forkhead transcription factor (FOXO1). RMS display many defects in growth-factor signalling pathways and cell-cycle checkpoints that lead to cell growth and proliferation. The most frequently affected pathways are fibroblast growth factor (FGF), insulin-like growth factor (IGF), hepatocyte growth factor, and platelet-derived growth factor. PAX-FOXO1 proteins can activate these pathways by transcriptional activation of IGFR1, FGFR4, MET (c-Met) and PDGFRA genes. In 93% of RMS cases there is an alteration of the receptor tyrosine kinase/RAS/ PI3K axis and that alterations appeared to hinge on the FGF and IGF pathways. FGF and IGF pathways converge on cell-cycle regulators such as the cell-cycle regulator p21 (CDKN1A), and the cell-cycle regulator p14 (CDKN2A). p21 is induced in myoblast differentiation and blocks cell-cycle progression ; is regulated by MyoD and myogenin in normal muscle cells and the inactivation of these proteins in RMS contributes to the silencing of p21. p14 is tumour suppressor and copy number deletions in CDKN2A were found in 2% of the RMS cancers. TBX2, a T-box gene family member, is overexpressed in both ERMS and ARMS cells. it is regulated by PAX3 and was found to induce a downregulation of p14 and to be a direct repressor of p21 in RMS.

Causal relations, from stimulus to outcome:
- PDGFB (Platelet-derived growth factor subunit B) [extracellular] up-regulates the activity of PDGFRA [receptor] by binding.
  Evidence (PMID 11331882; Homo sapiens): Pdgf-b activates both pdgfr-alpha and pdgfr-beta
- IGF2 (Insulin-like growth factor 2) [extracellular] up-regulates the activity of IGF1R [receptor] by binding.
  Evidence (PMID 22810696; Homo sapiens): These results strongly suggest that the IGF2–IGF1R–IRS2 axis signals to PI3K in CRC and imply that therapeutic targeting of the pathway could act to block PI3K activity in this subset of patients.
- PDGFA (Platelet-derived growth factor subunit A) [extracellular] up-regulates PDGFRA [receptor] by binding.
  Evidence (PMID 11803579; Homo sapiens, muscle, lung): Platelet-derived growth factors (pdgf) constitute a family of four gene products (pdgf-a-d) acting by means of two receptor tyrosine kinases, pdgfr alpha and beta. Three of the ligands (pdgf-a, -b, and -c) bind to pdgfr alpha with high affinity.
- IGF1 (Insulin-like growth factor 1) [extracellular] up-regulates the activity of IGF1R [receptor] by binding.
  Evidence (PMID 21798082; Homo sapiens): Binding of IGF1 to its receptor leads to activation of its intrinsic tyrosine kinase and autophosphorylation, thus generating docking sites for insulin receptor substrate (IRS), which is also phosphorylated by the IGF1 receptor.
- IGF1 [extracellular] up-regulates IGF1R [receptor] by binding.
  Evidence (PMID 19029956; Homo sapiens): At the cellular level, the ligands IGF1, IGF2 and insulin bind to various members of the insulin receptor (IR) - IGF1 receptor (IGF1R) family.
- FGF1 (Fibroblast growth factor 1) [extracellular] up-regulates FGFR4 [receptor] by binding.
  Evidence (PMID 1385111; Homo sapiens): Our results establish an fgf binding profile for fgfr-4 with afgf having the highest affinity, followed by k-fgf/hst-1 and bfgf. In addition, fgf-6 was found to bind to fgfr-4 in ligand competition experiments. Ligands binding to fgfr-4 induced receptor autophosphorylation and phosphorylation of a set of cellular polypeptides.
- HGF (Hepatocyte growth factor) [extracellular] up-regulates MET [receptor] by binding.
  Evidence (PMID 8380735; Homo sapiens): Hgf is the ligand for p190met, the receptor tyrosine kinase encoded by the met proto-oncogene.
- PAX3 (Paired box protein Pax-3) [nuclear factor] increases the expression of FGFR4 [receptor] by transcriptional regulation.
  Evidence (PMID 25211658; Homo sapiens): FGFR4 is a transcriptional target of PAX3 and the PAX3-FOXO1 fusion protein found in ARMS.
- PAX3 [nuclear factor] increases the expression of TBX2 [nuclear factor] by transcriptional regulation.
  Evidence (PMID 25211658; Homo sapiens, rhabdomyosarcoma cell line): We have recently found that a T-box gene family member, TBX2, is highly overexpressed in both ERMS and ARMS cells (Zhu et al, 2014). The regulation of TBX2 is uncharacterised in RMS cells, but is likely to link TBX2 expression to the known deregulation of signalling pathways in RMS. In melanoma cells, TBX2 is regulated by PAX3
- PAX3 [nuclear factor] increases the expression of MYOD1 [nuclear factor] by transcriptional regulation (indirect).
  Evidence (PMID 18854138; Homo sapiens, myoblast): Our cell-based assays and in vitro studies reveal a tight codependent partnership between foxo3 and pax3/7 to coordinately recruit rna polymerase ii and form a preinitiation complex (pic) to activate myod transcription in myoblasts.
- IGF1R (Insulin-like growth factor 1 receptor) [receptor] up-regulates IGF1R [receptor] by phosphorylation at Tyr1165 (RDIYETDyYRKGGKG), Tyr973 (RLGNGVLyASVNPEY).
  Evidence (PMID 7493944; Homo sapiens): Insulin and insulin-like growth factor (IGF-I) receptors are heterotetrameric proteins consisting of two alpha-and two beta-subunits and members of the transmembrane tyrosine kinase receptors. Specific ligand binding to the receptor triggers a cascade of intracellular events, which begins with autophosphorylation of several tyrosine residues of the beta-subunit of the receptor.
  Evidence (PMID 7493944; in vitro): The insulin-like growth factor type I (IGF-I) receptor can become tyrosine phosphorylated and enzymatically activated either in response to ligand or because of the activity of the Src tyrosine kinase. We mapped the sites of IGF-I receptor autophosphorylation to peptides representing three different receptor domains: tyrosines 943 and 950 in the juxtamembrane region; tyrosines 1131, 1135, and 1136 within the kinase domain; and tyrosine 1316 in the carboxyl-terminal domain.
- IGF1R [receptor] up-regulates the activity of IGF1R [receptor] by phosphorylation at Tyr1161 (FGMTRDIyETDYYRK), Tyr980 (YASVNPEyFSAADVY), Tyr1346 (SFDERQPyAHMNGGR), Tyr1166 (DIYETDYyRKGGKGL).
  Evidence (PMID 7493944; Homo sapiens): Insulin and insulin-like growth factor (igf-i) receptors are heterotetrameric proteins consisting of two alpha-and two beta-subunits and members of the transmembrane tyrosine kinase receptors. Specific ligand binding to the receptor triggers a cascade of intracellular events, which begins with autophosphorylation of several tyrosine residues of the beta-subunit of the receptor.
  Evidence (PMID 7493944; in vitro): The insulin-like growth factor type I (IGF-I) receptor can become tyrosine phosphorylated and enzymatically activated either in response to ligand or because of the activity of the Src tyrosine kinase. We mapped the sites of IGF-I receptor autophosphorylation to peptides representing three different receptor domains: tyrosines 943 and 950 in the juxtamembrane region; tyrosines 1131, 1135, and 1136 within the kinase domain; and tyrosine 1316 in the carboxyl-terminal domain.
  Evidence (PMID 8940173; in vitro): The insulin-like growth factor type I (IGF-I) receptor can become tyrosine phosphorylated and enzymatically activated either in response to ligand or because of the activity of the Src tyrosine kinaseWe mapped the sites of IGF-I receptor autophosphorylation to peptides representing three different receptor domains: tyrosines 943 and 950 in the juxtamembrane region; tyrosines 1131, 1135, and 1136 within the kinase domain; and tyrosine 1316 in the carboxyl-terminal domain.
- IGF1R [receptor] up-regulates PDPK1 by phosphorylation at Tyr376 (DEDCYGNyDNLLSQF), Tyr373 (SEDDEDCyGNYDNLL).
  Evidence (PMID 20044479; Homo sapiens): We have described that upon ligand binding, igf-1r directly interacts with and phosphorylates pdk1 at tyr373/376
  Evidence (PMID 20643654; Homo sapiens): Previous studies indicate that optimal activation of PDK1 requires phosphorylation of Tyr373/376, and growth factor receptor activation leads to PDK1 recruitment to the plasma membrane, followed by sequential phosphorylation of Tyr9 and then Tyr373/376
  Evidence (PMID 20643654; Homo sapiens): Previous studies indicate that optimal activation of PDK1 requires phosphorylation of Tyr373/376 (11, 12, 14, 17), and growth factor receptor activation leads to PDK1 recruitment to the plasma membrane, followed by sequential phosphorylation of Tyr9 and then Tyr373/376
  Evidence (PMID 20044479; in vitro): IGF-1R Directly Interacts with and Phosphorylates PDK1 in Vitro
- MET (Hepatocyte growth factor receptor) [receptor] up-regulates the activity of GAB1 by phosphorylation at Tyr285 (TEADGELyVFNTPSG), Tyr627 (KGDKQVEyLDLDLDS), Tyr589 (SHDSEENyVPMNPNL), Tyr659 (VADERVDyVVVDQQK).
  Evidence (PMID 10734310; Homo sapiens, A-549 cell): Gab-1 is phosphorylated on the same residues by HGF and EGF receptors. Among 16 peptides only nine were phosphorylated by the EGF and HGF receptors, namely peptides containing the tyrosine residues 285, 307, 373, 407, 448, 473, 590, 628 and 660. we show that in the response to HGF or EGF, Gab1 is phosphorylated in vivo on the same residues. However, a sustained activation of signaling pathways downstream to Gab1 (as a result of its sustained phosphorylation) is achieved only in response to HGF.
- MET [receptor] up-regulates the activity of GRB2 by binding.
  Evidence (PMID 22128289; Homo sapiens): For activation of the mitogen-activated protein kinase (MAPK) cascades, c-MET activation stimulates the activity of the rat sarcoma viral oncogene homolog (RAS) guanine nucleotide exchanger son of sevenless (SOS) via binding with SHC and GRB2 leading to the activation of RAS.
- PDGFRA (Platelet-derived growth factor receptor alpha) [receptor] up-regulates ERK1/2 (protein family) (indirect).
  Evidence (PMID 24743741; Homo sapiens): To further investigate the signaling pathway through which PDGFRαpromotes the proliferation of PDGFRα+ cells, we used inhibitors of PI3K-Akt and Ras-MAPK pathways, which are known to be downstream signaling pathways of PDGFRα. Thus, both PI3K-Akt and MEK2-MAPK pathways are necessary for PDGFRα-driven proliferation.
- PDGFRA [receptor] up-regulates the activity of SRC by phosphorylation at Tyr419 (RLIEDNEyTARQGAK).
  Evidence (PMID 15489898; Homo sapiens): The increased Src activity is mainly due to the phosphorylation of Tyr-419, rather than the dephosphorylation of Tyr-530 of Src protein. PDGFR, not FAK or EGFR, appears to be the upstream protein tyrosine kinase responsible for the detachment-induced Src activation in the lung tumor cells.
- FGFR4 (Fibroblast growth factor receptor 4) [receptor] up-regulates the activity of STAT3 by phosphorylation at Tyr705 (DPGSAAPyLKTKFIC).
  Evidence (PMID 10918587; Homo sapiens): Activation of Stat1 and Stat3 by FGFR derivatives. Lysates of 293T cells transfected as indicated were analysed by Western blotting using Phospho-Stat1 (Y701) antisera (top) or Stat1 antisera (bottom). (b) The same lysates in (a) were re-examined for phosphorylated Stat3 by Western blotting with Phospho-Stat3 (Y705) (top). all three FGFR family members examined here are able to lead to Stat activation. Expression of the 'TDII-like' derivatives of FGFR1, FGFR3, and FGFR4, as well as myrR1-WT, led to phosphorylation of both Stat1 and Stat3.
- MYOD1 (Myoblast determination protein 1) [nuclear factor] increases the expression of CDKN1A by transcriptional regulation.
  Evidence (PMID 10373569; Mus musculus, C2C12 cell): Here we report that, at the onset of differentiation, activation by MyoD of the Rb, p21, and cyclin D3 genes occurs in the absence of new protein synthesis and with the requirement of the p300 transcriptional coactivator.
- MYOD1 [nuclear factor] up-regulates Skeletal_muscle_differentiation (phenotype) (indirect).
  Evidence (PMID 8288123; Homo sapiens): The myogenic regulators myod, myogenin, myf5, and mrf4 share -80% amino acid identity within a basic helix-loop-helix (bHLH) motif that mediates dimerization and dna binding. [...] myogenic bHLH proteins form heterodimers with ubiquitous bHLH proteins, known as e proteins, and activate the transcription of muscle-specific genes by binding to the e-box consensus sequence (canntg) in muscle gene promoters and enhancers.
- MYOD1 [nuclear factor] increases the expression of MYOG [nuclear factor] by transcriptional regulation.
  Evidence (PMID 15870273; skeletal muscle): We suggest that the interaction between MyoD and Pbx is necessary to initially target MyoD to the myogenin promoter
  Evidence (PMID 18676376; Homo sapiens): provide a novel transcriptional paradigm for the first steps of myogenesis, where a calcineurin/NFATc3 pathway regulates myogenin induction in cooperation with MyoD during myogenesis.
  Evidence (PMID 12694204; skeletal muscle): We conclude that MyoD is the major MRF that binds to the E-box from the myogenin promoter during differentiation.
  Evidence (PMID 15870273; Homo sapiens, muscle): We observed that the homeodomain factor pbx1, which cooperates with myod to stimulate myogenin expression, is constitutively bound to the myogenin promoter in a swi/snf-independent manner, suggesting a two-step mechanism in which myod initially interacts indirectly with the myogenin promoter and attracts chromatin-remodeling enzymes, which then facilitate direct binding by myod and other regulatory proteins.
- MYOD1 [nuclear factor] up-regulates CDKN1A by transcriptional regulation.
  Evidence (PMID 25211658; Homo sapiens): P21 is regulated by MyoD and myogenin in normal muscle cells and the inactivation of these factors in RMS cells contributes to the silencing of p21 in RMS cells
- MYOD1 [nuclear factor] up-regulates CDKN1A (indirect).
  Evidence (PMID 7791789; Mus musculus): The upregulation of p21 occurred at the levels of mrna and protein,
- TBX2 (T-box transcription factor TBX2) [nuclear factor] down-regulates the activity of MYOD1 [nuclear factor] by binding.
  Evidence (PMID 24470334; Homo sapiens): We have found that TBX2 is highly up regulated in both ERMS and ARMS subtypes of RMS and demonstrate that TBX2 is a repressor of myogenesis by binding to MyoD and myogenin and inhibiting their activity.
- TBX2 [nuclear factor] down-regulates the activity of MYOG [nuclear factor] by binding.
  Evidence (PMID 24470334; Homo sapiens): We have found that TBX2 is highly up regulated in both ERMS and ARMS subtypes of RMS and demonstrate that TBX2 is a repressor of myogenesis by binding to MyoD and myogenin and inhibiting their activity.
- TBX2 [nuclear factor] down-regulates Skeletal_muscle_differentiation (phenotype) (indirect).
  Evidence (PMID 24470334; Homo sapiens): TBX2 blocks myogenesis and promotes proliferation in rhabdomyosarcoma cells
- TBX2 [nuclear factor] up-regulates Proliferation (phenotype) (indirect).
  Evidence (PMID 24470334; Homo sapiens): TBX2 blocks myogenesis and promotes proliferation in rhabdomyosarcoma cells
- TBX2 [nuclear factor] represses the expression of CDKN1A by transcriptional regulation.
  Evidence (PMID 25211658; Homo sapiens, rhabdomyosarcoma cell line): TBX2 and TBX3 function as transcriptional repressors and both have been shown to inhibit myogenesis (Carlson et al, 2002; Zhu et al, 2014). Abnormal expression of TBX2 has been reported in several cancers including breast, pancreas, and melanoma, where it has been shown to drive proliferation (reviewed in Abrahams et al (2010)). As has been previously shown in other cell types, TBX2 was found to induce a downregulation of p14/19ARF and function as a direct repressor of p21 in RMS
- PDPK1 (3-phosphoinositide-dependent protein kinase 1) up-regulates the activity of AKT (protein family) by phosphorylation at Thr308 (KDGATMKtFCGTPEY).
  Evidence (PMID 12808134; Mus musculus): Akt1 and akt2 are phosphorylated and activated by the protein kinase pdk1 at thr-308 or thr-309, respectively, in the activation t-loop, and further activation occurs through phosphorylation at ser-473 or ser-474, respectively. In this paper, we demonstrate that this is indeed the case, and report the purification and initial characterization of a 3 phosphoinositide-dependent protein kinase, pdk1, which activates pkb by phosphorylating it at thr308. Akt is directly phosphorylated and activated by pdk1. Akt/pkb activation requires the phosphorylation of thr308 in the activation loop by the phosphoinositide-dependent kinase 1 (pdk1).
  Evidence (PMID 9512493; Homo sapiens, muscle, skeletal muscle, myotube): The activation of PKBbeta and PKBamma by PDK11 was accompanied by the phosphorylation of the residues equivalent to Thr308 in PKBalpha, namely Thr309 (PKBbeta) and Thr305 (PKBgamma)
  Evidence (PMID 10226025; Rattus norvegicus, brain): Protein kinase B (PKB) is activated by phosphorylation of Thr308 and of Ser473. Thr308 is phosphorylated by the 3-phosphoinositide-dependent protein kinase-1 (PDK1) but the identity of the kinase that phosphorylates Ser473 (provisionally termed PDK2) is unknown.
  Evidence (PMID 15718470; Homo sapiens): Akt/PKB activation requires the phosphorylation of Thr308 in the activation loop by the phosphoinositide-dependent kinase 1 (PDK1) and Ser473 within the carboxyl-terminal hydrophobic motif by an unknown kinase.
  Evidence (PMID 15743829; Homo sapiens): 3-phosphoinositide-dependent kinase 1 (PDK1) phosphorylates the activation loop of a number of protein serine/threonine kinases of the AGC kinase superfamily, including protein kinase B (PKB; also called Akt),
- PDPK1 up-regulates MEK1/2 (protein family) by phosphorylation.
  Evidence (PMID 15175348; Homo sapiens): The identified pdk1 phosphorylation sites in mek1 and mek2 are ser222 and ser226, respectively, and are known to be essential for full activation.
- PDPK1 up-regulates AKT (protein family) by phosphorylation.
  Evidence (PMID 21798082; Homo sapiens): Positive feedback involves mtorc2, which phosphorylates akt at serine 473, a phosphorylation required for maximum activation of akt in addition to phosphorylation at threonine 308 by pdk1.
- PDPK1 up-regulates the activity of MEK1/2 (protein family) by phosphorylation.
  Evidence (PMID 15175348; Homo sapiens, HEK-293 cell): In vitro kinase assay revealed that the direct targets of pdk1 in the mapk pathway were the upstream mapk kinases mek1 and mek2. The identified pdk1 phosphorylation sites in mek1 and mek2 are ser222 and ser226, respectively, and are known to be essential for full activation
- SRC (Proto-oncogene tyrosine-protein kinase Src) up-regulates IGF1R [receptor] by phosphorylation at Tyr1165 (RDIYETDyYRKGGKG), Tyr1166 (DIYETDYyRKGGKGL), Tyr1161 (FGMTRDIyETDYYRK).
  Evidence (PMID 7493944; in vitro): The insulin-like growth factor type I (IGF-I) receptor can become tyrosine phosphorylated and enzymatically activated either in response to ligand or because of the activity of the Src tyrosine kinaseWe mapped the sites of IGF-I receptor autophosphorylation to peptides representing three different receptor domains: tyrosines 943 and 950 in the juxtamembrane region; tyrosines 1131, 1135, and 1136 within the kinase domain; and tyrosine 1316 in the carboxyl-terminal domain.
  Evidence (PMID 8940173; Homo sapiens): Src phosphorylates the insulin-like growth factor type i receptor on the autophosphorylation sites. Requirement for transformation by srcsrc kinase can substitute for the receptor kinase in phosphorylating and activating the igf-i receptor
- SRC up-regulates the activity of IGF1R [receptor] by phosphorylation at Tyr1346 (SFDERQPyAHMNGGR), Tyr1166 (DIYETDYyRKGGKGL), Tyr1161 (FGMTRDIyETDYYRK), Tyr973 (RLGNGVLyASVNPEY), Tyr980 (YASVNPEyFSAADVY).
  Evidence (PMID 7493944; in vitro): The insulin-like growth factor type I (IGF-I) receptor can become tyrosine phosphorylated and enzymatically activated either in response to ligand or because of the activity of the Src tyrosine kinaseWe mapped the sites of IGF-I receptor autophosphorylation to peptides representing three different receptor domains: tyrosines 943 and 950 in the juxtamembrane region; tyrosines 1131, 1135, and 1136 within the kinase domain; and tyrosine 1316 in the carboxyl-terminal domain.
  Evidence (PMID 8940173; in vitro): The insulin-like growth factor type I (IGF-I) receptor can become tyrosine phosphorylated and enzymatically activated either in response to ligand or because of the activity of the Src tyrosine kinaseWe mapped the sites of IGF-I receptor autophosphorylation to peptides representing three different receptor domains: tyrosines 943 and 950 in the juxtamembrane region; tyrosines 1131, 1135, and 1136 within the kinase domain; and tyrosine 1316 in the carboxyl-terminal domain.
- SRC up-regulates the activity of GAB1 by phosphorylation at Tyr317 (PPTPGNTyQIPRTFP), Tyr373 (ASDTDSSyCIPTAGM), Tyr627 (KGDKQVEyLDLDLDS), Tyr259 (ASVDSSLyNLPRSYS).
  Evidence (PMID 19881549; Homo sapiens, HEK-293 cell): Using both mutagenesis and mass spectrometry approaches, y242, y259, y317, y373 and y627 of gab1 were identified to be phosphorylated by c-src a gab1 mutant with substitutions of the src phosphorylation sites failed to promote hgf-induced dna synthesis
- SRC up-regulates the activity of STAT3 by phosphorylation at Tyr705 (DPGSAAPyLKTKFIC).
  Evidence (PMID 14551213; Homo sapiens, HEK-293 cell): In the present study, we have delineated the mechanism by which Galpha16 stimulates STAT3 in human embryonic kidney 293 cells. A constitutively active Galpha16 mutant, Galpha16QL, stimulated STAT3-dependent luciferase activity as well as the phosphorylation of STAT3 at both Tyr705 and Ser727.The involvement of tyrosine kinases such as c-Src and Janus kinase 2 and 3 (JAK2 and JAK3) in Galpha16QL-induced activation of STAT3 was illustrated by the combined use of selective inhibitors and dominant negative mutants.
  Evidence (PMID 9566874; Mus musculus, NIH-3T3 cell): Previous studies have demonstrated that one STAT family member, Stat3, possesses constitutively elevated tyrosine phosphorylation and DNA-binding activity in fibroblasts stably transformed by the Src oncoprotein.We conclude that Stat3 activation by the Src oncoprotein leads to specific gene regulation and that Stat3 is one of the critical signaling pathways involved in Src oncogenesis.
- SRC up-regulates GAB1 by phosphorylation at Tyr242 (FFQQQMIyDSPPSRA).
  Evidence (PMID 19881549; Homo sapiens): Using both mutagenesis and mass spectrometry approaches, y242, y259, y317, y373 and y627 of gab1 were identified to be phosphorylated by c-src a gab1 mutant with substitutions of the src phosphorylation sites failed to promote hgf-induced dna synthesis
- SRC up-regulates PDPK1 by phosphorylation at Tyr376 (DEDCYGNyDNLLSQF), Tyr373 (SEDDEDCyGNYDNLL).
  Evidence (PMID 20643654; Homo sapiens): Src-dependent pdk1 tyr373/376 tyrosine phosphorylation. / optimal activation of pdk1 requires phosphorylation of tyr373/376
- SRC up-regulates the activity of PDPK1 by phosphorylation at Tyr9 (ARTTSQLyDAVPIQS).
  Evidence (PMID 11481331; Homo sapiens): Using site-directed mutants, we show that, although phosphorylation on tyr-373/376 is important for pdk1 activity, phosphorylation on tyr-9 has no effect on the activity of the kinase. Both of these residues can be phosphorylated by v-src tyrosine kinase in vitro, and co-expression of v-src leads to tyrosine phosphorylation and activation of pdk1.
- SRC up-regulates the activity of AKT (protein family) by phosphorylation at Tyr326 (EVLEDNDyGRAVDWW), Tyr315 (TFCGTPEyLAPEVLE).
  Evidence (PMID 11445557; Chlorocebus aethiops, COS cell): Regulation of Akt/PKB Activation by Tyrosine PhosphorylationAs shown in Fig. 2 d, while mutation of Tyr340 has little effect on either tyrosine phosphorylation or kinase activity of Akt induced by Src527F, substitution of Tyr315 or Tyr326 with a phenylalanine, respectively, dramatically reduces both the tyrosine phosphorylation and kinase activity of Akt. The combination of these two mutations abolishes Src-induced tyrosine phosphorylation of Akt as well as its kinase activity.
  Evidence (PMID 12600984; Homo sapiens, HEK-293 cell): We also showed that phosphorylation of Tyr-315 in Akt induced by Src or EGF is dependent on the integrity of this proline-rich motif. Furthermore, the Akt mutant lacking this proline motif fails to block the transcription activity of Forkhead in 293 cells and poorly stimulates the proliferation of Madin-Darby canine kidney cells. Taken together, our data suggest that the interaction between the SH3 domain of Src family kinases and the proline-rich motif in the C-terminal regulatory region of Akt is required for tyrosine phosphorylation of Akt and its subsequent activation.
- SRC up-regulates KRAS by phosphorylation.
  Evidence (PMID 9096340; Homo sapiens): Expression of v-src, a transforming nonreceptor tyrosine kinase, results in ras activation, and ras function in nih 3t3 cells suppresses transformation by v-src, indicating that in these cells ras-dependent signaling pathways are required for v-src to exert its biological effects.
- CDKN1A (Cyclin-dependent kinase inhibitor 1) up-regulates the activity of RB1 (indirect).
  Evidence (PMID 10439039; Homo sapiens): P21 may inhibit cell cycle progression by preventing the phosphorylation of prb.
- STAT3 (Signal transducer and activator of transcription 3) increases the expression of HGF [extracellular] by transcriptional regulation.
  Evidence (PMID 11278729; Mus musculus): Coexpression of activated c-Src and Stat3 synergistically induced strong HGF promoter activity in SP1 cells
- STAT3 increases the expression of MYOD1 [nuclear factor] by transcriptional regulation (indirect).
  Evidence (PMID 25194572; Mus musculus): Here we show that IL-6-activated Stat3 signaling regulates satellite cell behavior, promoting myogenic lineage progression through myogenic differentiation 1 (Myod1) regulation. IL-6 stimulation promoted an increase in the mRNA levels of both Stat3 and Myod1. Stat3 mediated this effect, as IL-6–dependent Myod1 upregulation was impaired after infection with the shStat3 lentivirus.
- STAT3 up-regulates Proliferation (phenotype) (indirect).
  Evidence (PMID 25194572; Homo sapiens, satellite cell): STAT3 signaling controls satellite cell expansion and skeletal muscle repair
  Evidence (PMID 30029643; Homo sapiens, mesenchymal stem cell, skeletal muscle): In summary, our results indicate IL-15 can stimulate the proliferation of FAPs through Jak-STAT pathway.
  Evidence (PMID 18177723; Homo sapiens, satellite cell): Altogether, these data demonstrate that IL-6 loss results in deficient STAT3 signaling in activated satellite cells, leading to their reduced proliferation and myogenic progression, and highlight the major role played by the IL-6/STAT3 axis in controlling these processes during compensatory hypertrophy.
- STAT3 increases the expression of MYC [nuclear factor] (indirect).
  Evidence (PMID 21408055; Homo sapiens, skeletal muscle): Additionally, cMyc, a STAT3 downstream gene, was significantly up-regulated in SCs at T24 versus PRE [...]An increase in the number of cMyc+ SCs indicated that human SCs were induced to proliferate under the control of STAT3 signaling.
- GRB2 (Growth factor receptor-bound protein 2) up-regulates GAB1 by binding.
  Evidence (PMID 12766170; Homo sapiens; Grb2-associated binding (Gab) scaffolding/adapter proteins are a family of three members including mammalian Gab1, Gab2, and Gab3 that are highly conserved.): The gab1 docking protein forms a platform for the assembly of a multiprotein signaling complex downstream from receptor tyrosine kinases. In general, recruitment of gab1 occurs indirectly, via the adapter protein grb2
- GRB2 up-regulates the activity of SOS1 by relocalization.
  Evidence (PMID 10570290; Homo sapiens, U-937 cell; GRB2 associated guanine nucleotide exchange factor Sos activates Ras through the exchange of GDP for GTP): Grb2 binds and activates sos, which then activates ras, and this activates p110 independently of p85.
  Evidence (PMID 8479541; Homo sapiens; GRB2 associated guanine nucleotide exchange factor Sos activates Ras through the exchange of GDP for GTP): Furthermore, our results indicate that the interaction domains of sos1 and grb2 have evolved so as to bind ligands not with maximal strength but with specificities and affinities that maintain cooperativity. Grb2 binds and activates sos, which then activates ras, and this activates p110 independently of p85.
  Evidence (PMID 23452850; Mus musculus, embryonic cell line; GRB2 associated guanine nucleotide exchange factor Sos activates Ras through the exchange of GDP for GTP): Interaction domains of sos1/grb2 are finely tuned for cooperative control of embryonic stem cell fate.

Genes: AKT1, AKT2, AKT3, BRAF, CCND1, CDK4, CDKN1A, CDKN2A, CTNNB1, FGF1, FGFR4, FOXO1, GAB1, GRB2, HGF, IGF1, IGF1R, IGF2, KRAS, MAP2K1, MAP2K2, MAPK1, MAPK3, MET, MYC, MYOD1, MYOG, PAX3, PAX7, PDGFA, PDGFB, PDGFRA, PDPK1, PIK3CA, RB1, SOS1, SRC, STAT3, TBX2